Wuhan strain of SARS-CoV-2 triggers activation of immune evasion machinery similar to the one operated by cancer cells
Wuhan strain of SARS-CoV-2 triggers activation of immune evasion machinery similar to the one operated by cancer cells. Maryam Abooali, et al. Front Immunol. 2025;16(NA). PMC12213721, F3

Scheme illustrating possible mechanisms of SARScCoV-2 Wuhan strain-induced activation of HIF-1/TGF-B pathway (A), and SARS-CoV-2 Wuhan strain–dependent TGF-β–induced activation of immune evasion machinery (B)

Possible Homo sapiens genes, matched automatically to the figure's text: TGFBR1, TGFBR2, SMAD3, IDO1, SMAD4
